Data on one enzyme class from the literature (BRENDA)
Reaction: hydrolysis of the Glu-/-Glu dipeptide

Pratt, A.G.; Crawford, E.J.; Friedkin, M. The hydrolysis of mono-, di-, and triglutamate derivatives of folic acid with bacterial enzymes (1968), J. Biol. Chem., 243, 6367-6372.
Organisms: Flavobacterium sp.
Natural substrates and products: Glu-Glu + H2O -> ?
Substrates and products: Glu-Glu + H2O => Glu + Glu
Specific activity: 60.5 nM per h substrate released
Purification: partial

Enzyme: EC 3.4.13.7: Glu-Glu dipeptidase.
Class: Hydrolases > Acting on peptide bonds (peptidases) > Dipeptidases
Synonyms: alpha-glutamyl-glutamate dipeptidase